Fluticasone
KEGG compound C07815

[Properties]
  Formula: C22H27F3O4S
  Exact mass: 444.1582
  Mol weight: 444.5076

[Comment]
  Same as: D07981

[Cross-references]
  CAS: 90566-53-3
  PubChem: 10017
  ChEBI: 5134
  NIKKAJI: J22.755B
